SDHD
Organism: Homo sapiens
Identifier: O14521
Protein name: Succinate dehydrogenase [ubiquinone] cytochrome b small subunit, mitochondrial

Regulation collected from pathway and interaction resources:
1. hsa-miR-210-3p targets the mRNA of SDHD [miRTarBase; PMID 23028679, 23492775]

Intercellular roles and location: intracellular, transmembrane